Znrd2 (MGI:MGI:1913482)
Organism: Mus musculus
Type: Gene Ontology causal activity model

Annotated activities:
- Znrd2 has identical protein binding; input Znrd2 [PMID 11591653]
- Znrd2 has no recorded biological process [GO_REF:0000015]
- Znrd2 has protein binding; input Rnf115 [PMID 11591653]
- Znrd2 has protein binding; input Cct7 [PMID 11591653]
- Znrd2 has protein binding; input Eva1b [PMID 11591653]
- Znrd2 has protein binding; input Med26 [PMID 11591653]
Other statements:
- Znrd2 has no recorded location [GO_REF:0000015]